Organism: Homo sapiens
Specific function: DNA binding protein that function as transcriptional activator. Is essential for normal postnatal growth and nursing. Is an essential factor for neuronal neuropeptide Y and agouti-related peptide function and locomotory behavior in the control of energy balance (By similarity).
Domains: Homeobox (PF00046)

Associated metabolites
Neuropeptide Y

Gene Ontology
Biological process: positive regulation of transcription from RNA polymerase II promoter; regulation of transcription from RNA polymerase II promoter; eating behavior; mammary gland involution; locomotory behavior
Cellular component: transcription factor complex; chromatin; nucleus
Molecular function: RNA polymerase II core promoter proximal region sequence-specific DNA binding; DNA-binding transcription factor activity, RNA polymerase II-specific; sequence-specific double-stranded DNA binding

References
PMID 16554811

Protein: Brain-specific homeobox protein homolog (gene BSX, UniProt Q3C1V8, HMDBP13633)